Myog: innate immunity interactions
Curated in InnateDB. Organism: Mus musculus.

Cul2 interacts with Myog (physical association). pull down, skeletal muscle myoblast, myoblast, PMID 17242400
Myog interacts with Cul1 (physical association). pull down, skeletal muscle myoblast, myoblast, PMID 17242400; affinity chromatography technology, PMID 17242400
Skp1a interacts with Myog (physical association). coimmunoprecipitation, skeletal muscle myoblast, myoblast, PMID 17242400; affinity chromatography technology, PMID 17242400